# BAK1 oligomer
Organism: Rattus norvegicus
Complex Portal accession: CPX-2034
Also called: BAK1 homo-oligomer; Activated BAK
Assembly: Homoooligomer

Form membrane associated oligomers which create pore-like structures in the mittochondrial outer membrane, in response to cytotoxic signals, resulting in membrane damage and release of apoptotic mediators such as cytochrome C.

Properties: The core of the BAK homodimer, known as “BH3-in-groove homodimer (BGH),” is formed by symmetric association of two identical polypeptides consisting of helices alpha2-alpha5. The BGHs oligomerize via the alpha3-alpha5 interface with interface binding apparently mediated primarily by lipids, resulting in flexibility between oligomeric components.

Gene Ontology: mitochondrial outer membrane (GO:0005741); BAK complex (GO:0097145); positive regulation of release of cytochrome c from mitochondria (GO:0090200); positive regulation of mitochondrial outer membrane permeabilization involved in apoptotic signaling pathway (GO:1901030)

Components:
Bak1 (UniProt A6JJK6), 8 copies

Evidence: biological system reconstruction evidence based on orthology evidence used in manual assertion (ECO:0005544)
References: PMID 14634621